MNXR192527: tyrosine isonitrile desaturase/decarboxylase

Reaction: (2S)-3-(4-hydroxyphenyl)-2-isocyanopropanoate + 2-oxoglutarate + H(+) + O2 = (E)-4-(2-isocyanovinyl)phenol + 2 CO2 + succinate + H2O
Mass and charge balanced.
Compounds:
- (2S)-3-(4-hydroxyphenyl)-2-isocyanopropanoate (MNXM1108580; seedM:cpd34707), C10H9NO3, charge 0, SMILES C#[N+][C@@H](CC1=CC=C(O)C=C1)C(=O)[O-]
- 2-oxoglutarate (MNXM1368744; chebi:16810), C5H4O5, charge -2, SMILES O=C([O-])CCC(=O)C(=O)[O-]
- H(+) (MNXM1; mnx:PROTON), H, charge 1, SMILES [H+]
- O2 (MNXM735438; chebi:15379), O2, charge 0, SMILES O=O
- (E)-4-(2-isocyanovinyl)phenol (MNXM1108586; seedM:cpd33062), C9H8NO, charge 1, SMILES C#[N+]/C=C/C1=CC=C(O)C=C1
- CO2 (MNXM13; chebi:16526), CO2, charge 0, SMILES O=C=O
- succinate (MNXM25; chebi:30031), C4H4O4, charge -2, SMILES O=C([O-])CCC(=O)[O-]
- H2O (WATER; mnx:WATER), H2O, charge 0, SMILES [H]O[H]
EC numbers: 1.14.20.10 (tyrosine isonitrile desaturase/decarboxylase)

The same reaction in each source database:
- ModelSEED rxn47445: O2 + 2-Oxoglutarate + H+ + (2S)-3-(4-hydroxyphenyl)-2-isocyanopropanoate = H2O + 2 CO2 + Succinate + (E)-4-(2-isocyanovinyl)phenol
